tricosanoic acid
Mus musculus, Comparative Toxicogenomics Database, MeSH C068166

Effects on cell and tissue processes:
- [3,4,5,3',4'-pentachlorobiphenyl affects fatty acid metabolic process] which results in increased abundance of tricosanoic acid, in Liver (PMID 39197524)
- [Palm Oil affects fatty acid metabolic process] which results in increased abundance of tricosanoic acid, in Liver (PMID 39197524)
- [[Palm Oil analog co-treated with 3,4,5,3',4'-pentachlorobiphenyl] affects fatty acid metabolic process] which results in increased abundance of tricosanoic acid, in Liver (PMID 39197524)
